Model of the C-signal transduction pathway
TodK, a Putative Histidine Protein Kinase, Regulates Timing of Fruiting Body Morphogenesis in Myxococcus xanthus. Anders A. Rasmussen, et al. J Bacteriol. 2003 Sep;185(18):5452-5464. PMC193762, F7

Model of the C-signal transduction pathway. The signaling event in the pathway is the interaction between C signal exposed on the surface of one cell and the hypothetical C-signal sensor on a second cell. Starvation results in a RelA- and (p)ppGpp-dependent transcription of the csgA gene and in the accumulation of the intercellular A signal as well as in the induction of sdeK transcription. Moreover, starvation results in a RelA-independent inhibition of todK transcription. The A and E signals induce transcription of fruA (, ). C-signal transmission activates csgA transcription, possibly by activating the proteins in the act operon (), and FruA, conceivably by stimulating the activity of the cognate FruA histidine protein kinase (labeled HPK); subsequently the phosphoryl group is transferred from the kinase to FruA. Phosphorylated FruA—directly or indirectly—alters the activity of the Frz signal transduction system in such a way that aggregation is induced. In addition phosphorylated FruA activates transcription—directly or indirectly—of C-signal-dependent genes, here exemplified by the dev operon. The possible sites of action of the SdeK kinase and the TodK kinase are indicated by the shaded box (see text for explanation). All the components in the cell to the right are also present in the cell to the left; for simplicity, only csgA is shown in the cell to the left.
